# heat shock protein beta-3
KEGG ortholog K09544
Symbol: HSPB3

Diseases:
- Distal hereditary motor neuropathies (H00856)

Functional classification:
- KEGG Orthology (KO) > Brite Hierarchies > Protein families: genetic information processing > Chaperones and folding catalysts
- Chaperones and folding catalysts > Heat shock proteins > HSP20

Genes in model organisms:
- Homo sapiens (human): HSPB3
- Mus musculus (house mouse): Hspb3
- Rattus norvegicus (rat): Hspb3
- Danio rerio (zebrafish): hspb3

References:
- Asthana A et al. Structural aspects and chaperone activity of human HspB3: role of the "C-terminal extension". Cell Biochem Biophys 64:61-72 (2012) PMID:22610661
